EC 1.18.6.1: nitrogenase (BRENDA) (part 8 of 8)
Reaction: 8 reduced ferredoxin + 8 H+ + N2 + 16 ATP + 16 H2O = 8 oxidized ferredoxin + H2 + 2 NH3 + 16 ADP + 16 phosphate

Oxidation stability:
- complete reversible inhibition by O2, reversibility decreases by increasing the time of exposure to O2, after 20 min 60% reversibility of the inhibition remains; Klebsiella pneumoniae [Kavanagh 1992]
- enzyme is extremely oxygen-labile; Bradyrhizobium japonicum [Karr 2003]
- extreme O2 lability, susceptibility to O2 increases with purification, but is retarded in presence of MgCl2; Azotobacter vinelandii [Bulen 1972]
- extreme O2 lability, t1/2: 1 min, Fe protein; Bradyrhizobium lupini [Whitting 1974]
- extreme O2 lability, t1/2: 10 min, MoFe protein 45 s, Fe protein; Klebsiella pneumoniae [Palmer 1975]
- extreme sensitivity to O2; Rhodobacter capsulatus, Klebsiella pneumoniae, Clostridium pasteurianum, Azotobacter vinelandii, Rhodospirillum rubrum, Allochromatium vinosum, Bradyrhizobium japonicum, Paenibacillus polymyxa, Bradyrhizobium lupini, Azotobacter chroococcum, Anabaena cylindrica, Corynebacterium flavescens, Cyanobacterium sp. [Vignais 1985, Eady 1980, Winter 1976, Houchins 1984]
- Fe protein is very O2 sensitive; Clostridium pasteurianum [Mortenson 1972]
- MoFe protein is extremely sensitive to O2; Klebsiella pneumoniae, Azotobacter vinelandii [Shah 1984]
- overview: O2 lability and protection mechanisms against O2 in various organisms in vivo; Klebsiella pneumoniae, Azotobacter vinelandii, Azospirillum brasilense, Rhizobium sp., Trichormus variabilis, Anabaena sp., Frankia sp., Azotobacter chroococcum, Azotobacter sp., Oscillatoria sp., Gloeothece sp. [Oelze 1988]
- stable to O2, no loss in nitrogen fixation activity; Trichormus variabilis [Houchins 1984]
- t1/2 Fe protein: 45 sec, t1/2 MoFe protein: 10 min; Bradyrhizobium japonicum, Klebsiella pneumoniae, Azotobacter vinelandii, Rhodospirillum rubrum, Allochromatium vinosum, Bradyrhizobium lupini, Azotobacter chroococcum [Eady 1980]

Crystal structure:
- crystal structure analysis of the iron protein, and of the MoFe protein; Azotobacter vinelandii [Igarashi 2003]
- crystallized in presence of approx. 5% w/v polyethylene glycol 6000 and 0.2-0.4 M MgCl2 under strictly anaerobic conditions, x-ray analysis; Azotobacter vinelandii [Weininger 1982]
- MoFe protein; Azotobacter vinelandii [Weininger 1982, Burns 1972]
- MoFe protein, crystallized in presence of approx. 5% w/v polyethylene glycol 6000 and 0.2-0.4 M MgCl2 under strictly anaerobic conditions, x-ray analysis; Clostridium pasteurianum [Weininger 1982]
- mutant enzyme R96Q bound to acetylene, capillary batch diffusion method, using 30% (w/v) polyethylene glycol 4000, 0.1 M Tris (pH 8.0), 0.17 M Na2MoO4, and 0.001 M sodium dithionite; Azotobacter vinelandii [Keable 2018]
- nitrogenase containing alpha70Ile mutant MoFe protein, 38 mg/ml protein is diluted in 50 mM Tris buffer, pH 8.0, and 250 mM NaCl, crystallization in 30% PEG 4000, 100 mM Tris, pH 8.0, 170-190 mM sodium molybdate, and 1 mM dithionite, 3-4 weeks, X-ray diffraction structure determination and analysis at 2.3 A resolution, comparison to the wild-type, with alpha70Val crystal structure, PDB ID 1M1N, overview; Azotobacter vinelandii [Sarma 2010]
- purified enzyme is diluted at room temperature with 3 volumes of Tris-HCl 0.01 M, pH 7.2, immediate crystal formation; Azotobacter vinelandii [Burns 1972]
- purified recombinant His-tagged NifH2, hanging drop vapour diffusion method, 0.001 l of 20 mg/ml protein in 2 mM Tris-HCl, pH 8.0, and 50 mM NaCl, is mixed with 0.001 ml of reservoir solution, containing 0.1 M sodium citrate, 8% PEG 8000, pH 5.0, and equilibrated against 0.15 ml of reservoir solution, 10 days, 4°C, X-ray diffraction structure determination and analysis at 2.85 A resolution; Methanocaldococcus jannaschii [Huang 2011]
- sitting drop vapor diffusion method, using 150 mM ACES, 75 mM Tris, 75 mM ethanolamine (pH 9.8), 17-18% (w/v) PEG 3350, 0.8 M NaCl, and 1 mM sodium dithionite; Azotobacter vinelandii [Yang 2014]
- sitting drop vapor diffusion method, using 23% polyethylene glycol 3350, 0.2 M lithium citrate, and 5 mM sodium dithionite; Azotobacter vinelandii, Clostridium pasteurianum, Klebsiella pneumoniae [Morrison 2015]
- sitting drop vapor diffusion method, using 24-28% (w/v) PEG 8000, 0.75-0.85 M NaCl, 0.1 M imidazole/malate (pH 7.5), 1% glycerol (v/v), 0.5% 2,2,2-trifluoroethanol (v/v) and 2.5 mM Na2S2O4; Azotobacter vinelandii [Spatzal 2015]

Cloning:
- amino acid sequence comparison with other species; Trichormus variabilis [Hirschberg 1985]
- expressed in Escherichia coli strain 78-7; Paenibacillus polymyxa [Li 2016]
- expression in Escherichia coli; Bradyrhizobium japonicum [Fuhrmann 1982]
- expression in Escherichia coli, expression in Klebsiella pneumoniae, Anabaena gene library screening with genes of Klebsiella pneumoniae; Trichormus variabilis [Hirschberg 1985]
- expression of His-tagged wild-type and V70A mutant MoFe protein in strain DJ1310, expression of the wild-type Fe protein; Azotobacter vinelandii [Benton 2003]
- expression of nitrogenase in the absence of NH4+ and at initial O2 concentrations above 5% in the culture atmosphere; Gluconacetobacter diazotrophicus [Fisher 2005]
- gene MJ0685, expression of His-tagged NifH2 in Escherichia coli strain BL21 (DE3); Methanocaldococcus jannaschii [Huang 2011]
- genetic analysis; Azotobacter vinelandii [Pau 1989b]
- genetic mapping; Herbaspirillum seropedicae [Klassen 2003]
- operon nifBHDKENXhesAnifV, quantitative real-time-PCR expression analysis of gene nifV; Paenibacillus polymyxa [Liu 2019]
- overexpression of Azotobacter vinelandii NafY protein in Escherichia coli strain BL21(DE3); Azotobacter vinelandii [Rubio 2004]
- phylogenetic analysis, overview; Klebsiella pneumoniae [Soboh 2010]
- recombinant expression of wild-type and mutant gene nifD by gene replacement, Escherichia coli strain HB101(pRL623) and J53 (RP4) are used for the transfer of mobilizable plasmids into Anabaena cells, with a deletion of nifHDK-ORF, by conjugation via triparental mating, subcloning in Escherichia coli strain XL-1 Blue; Anabaena sp. [Masukawa 2010]
- strain YM68A expresses the His-tagged VFe protein, strain YM13A expresses the His-tagged MoFe protein, and strain DJ1143 expresses the His-tagged DELTAnifB MoFe protein; Azotobacter chroococcum [Fay 2010]
- the Fe subunit of nitrogenase is expressed in Nicotiana tabacum cultivar Petit Havana; Azotobacter vinelandii [Ivleva 2016]

Purification:
- 2 forms of VFe protein; Azotobacter vinelandii [Blanchard 1996]
- all components; Clostridium pasteurianum [Tso 1974]
- both components; Klebsiella pneumoniae, Bradyrhizobium lupini, Xanthobacter autotrophicus [Shah 1986, Whitting 1974, Berndt 1978]
- FeMo-cofactorless MoFe protein from nifB deletion mutant; Azotobacter vinelandii [Christiansen 1998]
- iron-only nitrogenase, both components; Rhodobacter capsulatus [Schneider 1997]
- large scale; Azotobacter vinelandii, Azotobacter chroococcum [Burgess 1980, Yates 1975]
- molybdenum containing enzyme form, both components; Rhodobacter capsulatus [Siemann 2002]
- mutant betaG69S; Azotobacter vinelandii [Igarashi 2003]
- native NifDK by gel filtration and affinity chromatography on a NifB resin, elution as NifDK/NifB-co complex; Klebsiella pneumoniae [Soboh 2010]
- ORS571; Rhizobium sp. [Kush 1985]
- partially, extraction of FeVco in an active form by N-methylformamide, and gel filtration of the reconstituted protein, overview; Azotobacter chroococcum [Fay 2010]
- purification of the enzyme complex and isolation of the MoFe protein thereof; Klebsiella pneumoniae [Cui 2003]
- recombinant Azotobacter vinelandii NafY protein from Escherichia coli strain BL21(DE3); Azotobacter vinelandii [Rubio 2004]
- recombinant His-tagged NifH2 from Escherichia coli strain BL21 (DE3) by nickel affinity chromatography, ultrafiltration, and gel filtration to over 95% purity; Methanocaldococcus jannaschii [Huang 2011]
- recombinant wild-type Fe protein, recombinant His-tagged wild-type MoFe protein and recombinant His-tagged MoFe protein mutant V70A, to homogeneity; Azotobacter vinelandii [Benton 2003]
- strain Y1; Nitrospirillum amazonense [Song 1985]
- strict anaerobic conditions; Clostridium pasteurianum, Azotobacter vinelandii [Weininger 1982, Mortenson 1972, Burgess 1980]
- wild-type and mutant H195Q; Azotobacter vinelandii [Dilworth 1998, Kim 1995]
- wild-type and mutants H195Q, H195N, Q191K; Azotobacter vinelandii [Fisher 2000]
- wild-type and tungsten-substituted enzymes; Rhodobacter capsulatus [Siemann 2003]

Renaturation:
- native enzyme is reconstituted from N-methylformamide extraction; Azotobacter chroococcum [Fay 2010]
- recovery of enzyme activity from aerobically isolated soybean nodules by incubation at low O2 pressure for about 1 h, recovery of activity can be inhibited by chloramphenicol and puromycin, and by spectinomycin only in strain 2134, not in strain 110, cycloheximide, actinomycin D, nalidixic acid, and rifampicin have no effect on enzyme activity recovery in strain 110, and cycloheximide, actinomycin D, and streptomycin have no effect on enzyme activity recovery in strain 2134; Bradyrhizobium japonicum [Karr 2003]

Application:
- agriculture (enzyme activity increases with increasing concentration of O2 in the root zone. Photosynthetic rate, plant dry mass, leaf N content, and nodule fresh mass are maximal in plants maintained with 15-25% O2 in the root zone); Alnus maritima [Kratsch 2005]
- energy production (the reaction produces H2 as a by-product and is interesting for production of clean energy); Azotobacter vinelandii [Curatti 2007]
- synthesis (MoFe subunit mutants V70A and V70G will catalyze the reduction and coupling of CO to form methane, ethane, ethylene, propene, and propane. The rates and ratios of hydrocarbon production from CO can be adjusted by changing the flux of electrons through nitrogenase, by substitution of other amino acids located near the FeMo-cofactor, or by changing the partial pressure of CO. Increasing the partial pressure of CO shifts the product ratio in favor of the longer chain alkanes and alkenes); Azotobacter vinelandii [Yang 2011]

Names used:
- the nitrogenase complex is composed of 2 oxygen-labile metalloproteins: dinitrogenase and dinitrogenase reductase; Azotobacter vinelandii [Rubio 2004]
- ARA; Lotus japonicus [Kato 2010]
- dinitrogenase; Rhodobacter capsulatus [Siemann 2003]
- Kp2; Klebsiella pneumoniae [Petersen 2008a, Petersen 2008b]
- Mo nitrogenase; Trichormus variabilis, Azotobacter vinelandii [Vernon 2017, Fay 2015]
- Mo-dependent nitrogenase; Azotobacter vinelandii [Lukoyanov 2015]
- Mo-Fe nitrogenase; Klebsiella oxytoca, Lacrimispora aerotolerans, Stenotrophomonas sp. gx-44, Dysgonomonas capnocytophagoides [McDonald 2015]
- Mo-nitrogenase; Azotobacter chroococcum, Azotobacter vinelandii [Fay 2010, Buren 2018, Scott 2014, Rebelein 2017]
- MoFe protein; Azotobacter vinelandii, Clostridium pasteurianum [Lukoyanov 2015, Morrison 2017, Hu 2014, Dance 2017]
- MoFe-protein; Azotobacter vinelandii [Spatzal 2015]
- molybdenum nitrogenase; Klebsiella pneumoniae, Azotobacter vinelandii [Soboh 2010, Fay 2015]
- molybdenum-containing nitrogenase; Anabaena sp. [Masukawa 2010]
- molybdenum-iron protein (catalytic component of nitrogenase); Clostridium pasteurianum, Azotobacter vinelandii [Hu 2014]
- molybdenum-nitrogenase; Azotobacter chroococcum [Fay 2010]
- N2ase; Azotobacter vinelandii [Scott 2014]
- nif; Paenibacillus polymyxa [Li 2016]
- nif (gene cluster consisting of nifB, nifH, nifD, nifK, nifE, nifN, nifX, hesA and nifV genes); Paenibacillus polymyxa [Li 2016]
- nif1; Trichormus variabilis [Vernon 2017]
- nif2; Trichormus variabilis [Vernon 2017]
- nifD; Azotobacter vinelandii [Ivleva 2016]
- NifDK; Klebsiella pneumoniae [Soboh 2010]
- NifDK (catalytic component of Mo nitrogenase); Azotobacter vinelandii [Fay 2015]
- NifH; Klebsiella oxytoca, Lacrimispora aerotolerans, Stenotrophomonas sp. gx-44, Dysgonomonas capnocytophagoides, Azotobacter vinelandii [McDonald 2015, Rebelein 2017, Ivleva 2016]
- NifH2; Methanocaldococcus jannaschii [Huang 2011]
- nifHDK; Azotobacter vinelandii [Buren 2018]
- nifK; Azotobacter vinelandii [Ivleva 2016]
- nifM; Azotobacter vinelandii [Ivleva 2016]
- nitrogenase Fe protein; Klebsiella pneumoniae, Azotobacter vinelandii [Petersen 2008a, Rebelein 2017]
- nitrogenase Fe protein (also known as dinitrogenase reductase); Azotobacter vinelandii [Ivleva 2016]
- nitrogenase Fe-protein; Klebsiella pneumoniae [Petersen 2008b]
- nitrogenase FeVco; Azotobacter chroococcum [Fay 2010]
- nitrogenase iron-protein; Klebsiella pneumoniae [Petersen 2008b]
- nitrogenase MoFe protein; Azotobacter vinelandii, Clostridium pasteurianum, Klebsiella pneumoniae [Morrison 2015, Keable 2018]
- nitrogenase MoFe protein (also known as dinitrogenase); Azotobacter vinelandii [Ivleva 2016]
- nitrogenase MoFe-protein; Azotobacter vinelandii [Yang 2014, Spatzal 2014]
- nitrogenase molybdenum iron protein; Clostridium pasteurianum, Azotobacter vinelandii [Morrison 2017]
- nitrogenase molybdenum-iron protein; Azotobacter vinelandii, Clostridium pasteurianum, Klebsiella pneumoniae [Morrison 2015, Keable 2018]
- V-nitrogenase; Azotobacter chroococcum, Azotobacter vinelandii [Fay 2010, Sickerman 2017, Rebelein 2017]
- vanadium nitrogenase; Azotobacter vinelandii [Lee 2010, Sickerman 2017]
- vanadium-nitrogenase; Azotobacter chroococcum [Fay 2010]
- VnfDGK; Azotobacter vinelandii [Sickerman 2017]
- VnfH; Azotobacter vinelandii [Rebelein 2017]

Specific activity (µmol/min/mg):
- comparison of relative nitrogen-fixing ability, H2 production rates, and reduction rates of acetylene (under Ar) of wild-type and mutant NifD variants, overview; Anabaena sp. [Masukawa 2010]
- rates of ATP hydrolysis by Mo and V nitrogenases are comparable under CO, which reflected a similar flux of electrons through the two nitrogenases; Azotobacter vinelandii [Lee 2010]

Organism:
- contains nif-encoded molybdenum nitrogenase and vnf-encoded V nitrogenase; Azotobacter vinelandii [Lee 2010]

References:
[Kavanagh 1992] Kavanagh, E.P.; Hill, S. Oxygen inhibition of nitrogenase activity in Klebsiella pneumoniae (1992), J. Gen. Microbiol., 139, 1307-1314.
[Vignais 1985] Vignais, P.M.; Colbeau, A.; Willison, J.C.; Jouanneau, Y. Hydrogenase, nitrogenase, and hydrogen metabolism in the photosynthetic bacteria (1985), Adv. Microb. Physiol., 26, 155-234.
[Eady 1980] Eady, R.R. Isolation and characterization of various nitrogenases (1980), Methods Enzymol., 69, 753-778.
[Winter 1976] Winter, H.C.; Burris, R.H. Nitrogenase (1976), Annu. Rev. Biochem., 45, 409-426.
[Shah 1984] Shah, V.K.; Ugalde, R.A.; Imperial, J.; Brill, W.J. Molybdenum in nitrogenase (1984), Annu. Rev. Biochem., 53, 231-257.
[Houchins 1984] Houchins, J.P. The physiology and biochemistry of hydrogen metabolism in cyanobacteria (1984), Biochim. Biophys. Acta, 768, 227-255.
[Palmer 1975] Palmer, G. Iron-sulfur proteins (1975), The Enzymes, 3rd Ed. (Boyer, P. D. , ed. ), 12, 1-56.
[Fuhrmann 1982] Fuhrmann, M.; Hennecke, H. Coding properties of cloned nitrogenase structural genes from Rhizobium japonicum (1982), Mol. Gen. Genet., 187, 419-425.
[Hirschberg 1985] Hirschberg, R.; Samson, S.M.; Kimmel, B.E.; Page, K.A.; Collins, J.J.; Myers, J.A.; Yarbrough, L.R. Cloning and characterization of nitrogenase genes from Anabaena variabilis (1985), J. Biotechnol., 2, 23-37.
[Weininger 1982] Weininger, M.S.; Mortenson, L.E. Crystallographic properties of the MoFe proteins of nitrogenase from Clostridium pasteurianum and Azotobacter vinelandii (1982), Proc. Natl. Acad. Sci. USA, 79, 379-380.
[Burns 1972] Burns, R.C.; Hardy, R.W.F. Purification of nitrogenase and crystallization of its Mo-Fe protein (1972), Methods Enzymol., 24, 480-496.
[Pau 1989b] Pau, R.N.; Mitchenall, L.A.; Robson, R.L. Genetic evidence for an Azotobacter vinelandii nitrogenase lacking molybdenum and vanadium (1989), J. Bacteriol., 171, 124-129.
[Shah 1986] Shah, V.K. Isolation and characterization of nitrogenase from Klebsiella pneumoniae (1986), Methods Enzymol., 118, 511-519.
[Bulen 1972] Bulen, W.A.; LeComte, J.R. Nitrogenase complex and its components (1972), Methods Enzymol., 24B, 456-470.
[Mortenson 1972] Mortenson, L.E. Purification aof nitrogenase from Clostridium pasteurianum (1972), Methods Enzymol., 24B, 446-456.
[Song 1985] Song, S.D.; Hartmann, A.; Burris, R.H. Purification and properties of the nitrogenase of Azospirillum amazonense (1985), J. Bacteriol., 164, 1271-1277.
[Kush 1985] Kush, A.; Elmerich, C.; Aubert, J.P. Nitrogenase of Sesbania Rhizobium strain ORS571: purification, properties, and 'switch-off' by ammonia (1985), J. Gen. Microbiol., 131, 1765-1777.
[Burgess 1980] Burgess, B.K.; Jacobs, D.B.; Stiefel, E.I. Large-scale purification of high activity Azotobacter vinelandii nitrogenase (1980), Biochim. Biophys. Acta, 614, 196-209.
[Tso 1974] Tso, M.Y.W. Some properties of the nitrogenase proteins from Clostridium pasteurianum. Molecular weight, subunit structure, isoelectric point and EPR spectra (1974), Arch. Microbiol., 99, 71-80.
[Whitting 1974] Whitting, M.J.; Dilworth, M.J. Legume root nodule nitrogenase. Purification, properties, and studies on its genetic control (1974), Biochim. Biophys. Acta, 371, 337-351.
[Oelze 1988] Oelze, J. Mechanismen zum Schutz der Sauerstoff-labilen Nitrogenase (1988), Forum Mikrobiol., 4, 116-126.
[Yates 1975] Yates, M.G.; Planque, K.; Eur. J. Biochem. 60, 467-476 (1975) Nitrogenase from Azotobacter chroococcum. Purification and properties of the component proteins
[Berndt 1978] Berndt, H.; Lowe, D.J.; Yates, M.G. The nitrogen-fixing system of Corynebacterium autotrophicum. Purification and properties of the nitrogenase components and two ferredoxins (1978), Eur. J. Biochem., 86, 133-142.
[Schneider 1997] Schneider, K.; Gollan, U.; Drottboom, M.; Selsemeier-Voigt, S.; Muller, A. Comparative biochemical characterization of the iron-only nitrogenase and the molybdenum nitrogenase from Rhodobacter capsulatus (1997), Eur. J. Biochem., 244, 789-800.
[Siemann 2002] Siemann, S.; Schneider, K.; Drottboom, M.; Muller, A. The Fe-only nitrogenase and the Mo nitrogenase from Rhodobacter capsulatus: a comparative study on the redox properties of the metal clusters present in the dinitrogenase components (2002), Eur. J. Biochem., 269, 1650-1661.
[Christiansen 1998] Christiansen, J.; Goodwin, P.J.; Lanzilotta, W.N.; Seefeldt, L.C.; Dean, D.R. Catalytic and biophysical properties of a nitrogenase Apo-MoFe protein produced by a nifB-deletion mutant of Azotobacter vinelandii (1998), Biochemistry, 37, 12611-12623.
[Fisher 2000] Fisher, K.; Dilworth, M.J.; Kim, C.H.; Newton, W.E. Azotobacter vinelandii nitrogenases with substitutions in the FeMo-cofactor environment of the MoFe protein: effects of acetylene or ethylene on interactions with H+, HCN, and CN- (2000), Biochemistry, 39, 10855-10865.
[Dilworth 1998] Dilworth, M.J.; Fisher, K.; Kim, C.H.; Newton, W.E. Effects on substrate reduction of substitution of histidine-195 by glutamine in the alpha-subunit of the MoFe protein of Azotobacter vinelandii nitrogenase (1998), Biochemistry, 37, 17495-17505.
[Blanchard 1996] Blanchard, C.Z.; Hales, B.J. Isolation of two forms of the nitrogenase VFe protein from Azotobacter vinelandii (1996), Biochemistry, 35, 472-478.
[Kim 1995] Kim, C.H.; Newton, W.E.; Dean, D.R. Role of the MoFe protein alpha-subunit histidine-195 residue in FeMo-cofactor binding and nitrogenase catalysis (1995), Biochemistry, 34, 2798-2808.
[Siemann 2003] Siemann, S.; Schneider, K.; Oley, M.; Muller, A. Characterization of a tungsten-substituted nitrogenase isolated from Rhodobacter capsulatus (2003), Biochemistry, 42, 3846-3857.
[Benton 2003] Benton, P.M.; Laryukhin, M.; Mayer, S.M.; Hoffman, B.M.; Dean, D.R.; Seefeldt, L.C. Localization of a substrate binding site on the FeMo-cofactor in nitrogenase: trapping propargyl alcohol with an alpha-70-substituted MoFe protein (2003), Biochemistry, 42, 9102-9109.
[Igarashi 2003] Igarashi, R.Y.; Seefeldt, L.C. Nitrogen fixation: the mechanism of the Mo-dependent nitrogenase (2003), Crit. Rev. Biochem. Mol. Biol., 38, 351-384.
[Klassen 2003] Klassen, G.; de Oliveira Pedrosa, F.; de Souza, E.M.; Yates, M.G.; Rigo, L.U. Nitrogenase activity of Herbaspirillum seropedicae grown under low iron levels requires the products of nifXorf1 genes (2003), FEMS Microbiol. Lett., 224, 255-259.
[Cui 2003] Cui, Z.; Dunford, A.J.; Durrant, M.C.; Henderson, R.A.; Smith, B.E. Binding sites of nitrogenase: kinetic and theoretical studies of cyanide binding to extracted FeMo-cofactor derivatives (2003), Inorg. Chem., 42, 6252-6264.
[Rubio 2004] Rubio, L.M.; Singer, S.W.; Ludden, P.W. Purification and characterization of NafY (apodinitrogenase gamma subunit) from Azotobacter vinelandii (2004), J. Biol. Chem., 279, 19739-19746.
[Karr 2003] Karr, D.B.; Oehrle, N.W.; Emerich, D.W. Recovery of nitrogenase from aerobically isolated soybean nodule bacteroids (2003), Plant Soil, 257, 27-33.
[Fisher 2005] Fisher, K.; Newton, W.E. Nitrogenase proteins from Gluconacetobacter diazotrophicus, a sugarcane-colonizing bacterium (2005), Biochim. Biophys. Acta, 1750, 154-165.
[Kratsch 2005] Kratsch, H.A.; Graves, W.R. Oxygen concentration affects nodule anatomy and nitrogenase activity of Alnus maritima (2005), Plant Cell Environ., 28, 688-696.
[Petersen 2008a] Petersen, J.; Fisher, K.; Lowe, D.J. Structural basis for VO2+ inhibition of nitrogenase activity (A): 31P and 23Na interactions with the metal at the nucleotide binding site of the nitrogenase Fe protein identified by ENDOR spectroscopy (2008), J. Biol. Inorg. Chem., 13, 623-635.
[Petersen 2008b] Petersen, J.; Mitchell, C.J.; Fisher, K.; Lowe, D.J. Structural basis for VO(2+)-inhibition of nitrogenase activity: (B) pH-sensitive inner-sphere rearrangements in the 1H-environment of the metal coordination site of the nitrogenase Fe-protein identified by ENDOR spectroscopy (2008), J. Biol. Inorg. Chem., 13, 637-650.
[Curatti 2007] Curatti, L.; Hernandez, J.A.; Igarashi, R.Y.; Soboh, B.; Zhao, D.; Rubio, L.M. In vitro synthesis of the iron-molybdenum cofactor of nitrogenase from iron, sulfur, molybdenum, and homocitrate using purified proteins (2007), Proc. Natl. Acad. Sci. USA, 104, 17626-17631.
[Kato 2010] Kato, K.; Kanahama, K.; Kanayama, Y. Involvement of nitric oxide in the inhibition of nitrogenase activity by nitrate in Lotus root nodules (2010), J. Plant Physiol., 167, 238-241.
[Huang 2011] Huang, K.; Ma, J.; Yuan, Y.; Gao, Y. Cloning, expression, purification, crystallization and preliminary crystallographic analysis of NifH2 from Methanocaldococcus jannaschii (2011), Acta Crystallogr. Sect. F, 67, 133-135.
[Masukawa 2010] Masukawa, H.; Inoue, K.; Sakurai, H.; Wolk, C.P.; Hausinger, R.P. Site-directed mutagenesis of the Anabaena sp. strain PCC 7120 nitrogenase active site to increase photobiological hydrogen production (2010), Appl. Environ. Microbiol., 76, 6741-6750.
[Soboh 2010] Soboh, B.; Boyd, E.S.; Zhao, D.; Peters, J.W.; Rubio, L.M. Substrate specificity and evolutionary implications of a NifDK enzyme carrying NifB-co at its active site (2010), FEBS Lett., 584, 1487-1492.
[Fay 2010] Fay, A.W.; Blank, M.A.; Lee, C.C.; Hu, Y.; Hodgson, K.O.; Hedman, B.; Ribbe, M.W. Characterization of isolated nitrogenase FeVco (2010), J. Am. Chem. Soc., 132, 12612-12618.
[Sarma 2010] Sarma, R.; Barney, B.; Keable, S.; Dean, D.; Seefeldt, L.; Peters, J. Insights into substrate binding at FeMo-cofactor in nitrogenase from the structure of an alpha70Ile MoFe protein variant (2010), J. Inorg. Biochem., 104, 385-389.
[Lee 2010] Lee, C.C.; Hu, Y.; Ribbe, M.W. Vanadium nitrogenase reduces CO (2010), Science, 329, 642.
[Yang 2011] Yang, Z.Y.; Dean, D.R.; Seefeldt, L.C. Molybdenum nitrogenase catalyzes the reduction and coupling of CO to form hydrocarbons (2011), J. Biol. Chem., 286, 19417-19421.
[Yang 2014] Yang, K.Y.; Haynes, C.A.; Spatzal, T.; Rees, D.C.; Howard, J.B. Turnover-dependent inactivation of the nitrogenase MoFe-protein at high pH (2014), Biochemistry, 53, 333-343 .
[Morrison 2015] Morrison, C.N.; Hoy, J.A.; Zhang, L.; Einsle, O.; Rees, D.C. Substrate pathways in the nitrogenase MoFe protein by experimental identification of small molecule binding sites (2015), Biochemistry, 54, 2052-2060 .
[Sickerman 2017] Sickerman, N.S.; Hu, Y.; Ribbe, M.W. Activation of CO2 by vanadium nitrogenase (2017), Chem. Asian J., 12, 1985-1996 .
[Spatzal 2015] Spatzal, T.; Perez, K.A.; Howard, J.B.; Rees, D.C. Catalysis-dependent selenium incorporation and migration in the nitrogenase active site iron-molybdenum cofactor (2015), eLife, 4, e11620 .
[Buren 2018] Buren, S.; Rubio, L.M. State of the art in eukaryotic nitrogenase engineering (2018), FEMS Microbiol. Lett., 365, 2018 .
[McDonald 2015] McDonald, R.; Zhang, F.; Watts, J.E.; Schreier, H.J. Nitrogenase diversity and activity in the gastrointestinal tract of the wood-eating catfish Panaque nigrolineatus (2015), ISME J., 9, 2712-2724 .
[Scott 2014] Scott, A.D.; Pelmenschikov, V.; Guo, Y.; Yan, L.; Wang, H.; George, S.J.; Dapper, C.H.; Newton, W.E.; Yoda, Y.; Tanaka, Y.; Cramer, S.P. Structural characterization of CO-inhibited Mo-nitrogenase by combined application of nuclear resonance vibrational spectroscopy, extended X-ray absorption fine structure, and density functional theory new insights into the effects of CO binding and the (2014), J. Am. Chem. Soc., 136, 15942-15954 .
[Lukoyanov 2015] Lukoyanov, D.; Yang, Z.Y.; Khadka, N.; Dean, D.R.; Seefeldt, L.C.; Hoffman, B.M. Identification of a key catalytic intermediate demonstrates that nitrogenase is activated by the reversible exchange of N2 for H2 (2015), J. Am. Chem. Soc., 137, 3610-3615 .
[Morrison 2017] Morrison, C.N.; Spatzal, T.; Rees, D.C. Reversible protonated resting state of the nitrogenase active site (2017), J. Am. Chem. Soc., 139, 10856-10862 .
[Vernon 2017] Vernon, S.A.; Pratte, B.S.; Thiel, T. Role of the nifB1 and nifB2 promoters in cell-type-specific expression of two mo nitrogenases in the cyanobacterium Anabaena variabilis ATCC 29413 (2017), J. Bacteriol., 199, e00674 .
[Hu 2014] Hu, Y.; Ribbe, M.W. A journey into the active center of nitrogenase (2014), J. Biol. Inorg. Chem., 19, 731-736 .
[Dance 2017] Dance, I. New insights into the reaction capabilities of His195 adjacent to the active site of nitrogenase (2017), J. Inorg. Biochem., 169, 32-43 .
[Keable 2018] Keable, S.; Vertemara, J.; Zadvornyy, O.; Eilers, B.; Danyal, K.; Rasmussen, A.; De Gioia, L.; Zampella, G.; Seefeldt, L.; Peters, J. Structural characterization of the nitrogenase molybdenum-iron protein with the substrate acetylene trapped near the active site (2018), J. Inorg. Biochem., 180, 129-134 .
[Li 2016] Li, X.X.; Liu, Q.; Liu, X.M.; Shi, H.W.; Chen, S.F. Using synthetic biology to increase nitrogenase activity (2016), Microb. Cell Fact., 15, 43 .
[Rebelein 2017] Rebelein, J.G.; Stiebritz, M.T.; Lee, C.C.; Hu, Y. Activation and reduction of carbon dioxide by nitrogenase iron proteins (2017), Nat. Chem. Biol., 13, 147-149 .
[Ivleva 2016] Ivleva, N.B.; Groat, J.; Staub, J.M.; Stephens, M. Expression of active subunit of nitrogenase via integration into plant organelle genome (2016), PLoS ONE, 11, e0160951 .
[Fay 2015] Fay, A.W.; Wiig, J.A.; Lee, C.C.; Hu, Y. Identification and characterization of functional homologs of nitrogenase cofactor biosynthesis protein NifB from methanogens (2015), Proc. Natl. Acad. Sci. USA, 112, 14829-14833 .
[Spatzal 2014] Spatzal, T.; Perez, K.A.; Einsle, O.; Howard, J.B.; Rees, D.C. Ligand binding to the FeMo-cofactor structures of CO-bound and reactivated nitrogenase (2014), Science, 345, 1620-1623 .
[Liu 2019] Liu, X.; Zhao, X.; Li, X.; Chen, S. Suppression of hesA mutation on nitrogenase activity in Paenibacillus polymyxa WLY78 with the addition of high levels of molybdate or cystine (2019), PeerJ, 7, e6294.